PREB: pathway-derived functional interactions
Reactome functional interaction network. Organism: Homo sapiens.

PREB acts on [catalysis] SAR1B.
PREB is acted on by [expression control] CEBPA.
PREB is functionally linked, without direction, to [same complex, shared input] COL7A1, MIA2, MIA3, SEC23A, SEC24C.